EC 3.1.3.26: 4-phytase (BRENDA) (part 6 of 14)

Inhibitors (-) (continued):
- Zn2+ (1 mM, 25% inhibition); Glycine max [Sutardy; Buckle 1986]
- Zn2+ (44% inhibition at 1 mM); Yersinia intermedia [Huang 2006]
- Zn2+ (67% inhibition at 5 mM, 96% inhibition at 20 mM); Aspergillus niger [Vats 2005]
- Zn2+ (above 0.05 mM); Homo sapiens [Bitar 1972]
- Zn2+ (activates at 1 mM by 13%, inhibits 93% at 10 mM); uncultured bacterium [Tan 2015]
- Zn2+ (almost complete inhibition at 1 mM); Burkholderia sp. a13(2014) [Graminho 2015]
- Zn2+ (inhibits activity); Pectobacterium wasabiae [Shao 2008]
- Zn2+ (moderately inhibited by up to 2 mM ZnCl2, strongly inhibited at higher concentrations); Rattus norvegicus [Yang 1991]
- Zn2+ (significantly inhibited by 1 mM Zn2+); Citrobacter amalonaticus [Luo 2007]
- Zn2+ (slight inhibitory effect); Thermothelomyces heterothallicus [Singh 2008]
- Zn2+ (strong); Escherichia coli, Penicillium simplicissimum [Greiner 1993, Tseng 2000]
- Zn2+ (strong inhibition at 5 mM); Penicillium oxalicum [Lee 2015]
- ZnSO4 (2.5 mM, 59% inhibition); Corylus avellana [Andriotis 2003]

Ki:
- 0.00008 mM for myo-inositol hexasulfate (pH 5.0, 58°C, recombinant enzyme); Aspergillus ficuum [Ullah 2002]
- 0.00064 mM for myo-inositol hexasulfate (ph 5.0, 58°C); Aspergillus fumigatus [Ullah 2000]
- 0.00156 mM for myo-inositol hexasulfate (pH 5.0, 58°C, recombinant enzyme); Aspergillus ficuum [Ullah 2003b]
- 0.0046 mM for myo-inositol hexasulfate (pH 5.0, 58°C, native enzyme); Aspergillus ficuum [Ullah 2002, Ullah 2003b]
- 0.015 mM for vanadate; Peniophora lycii [Ullah 2003a]
- 0.033 mM for myo-inositol hexasulfate; Peniophora lycii [Ullah 2003a]
- 0.05 mM for myo-inositol hexakissulfate (at 55°C, pH 2.5); Aspergillus niger [Vats 2006]
- 0.16 mM for phosphate (at 55°C, pH 2.5); Aspergillus niger [Vats 2006]
- 0.205 mM for F-; Corylus avellana [Andriotis 2003]
- 0.97 mM for Ca2+ (free, not complexed with phytate, competitive inhibitor); Bacillus amyloliquefaciens [Oh 2001]
- 2.3 mM for phytate (free, not complexed with Ca2+, competitive inhibitor); Bacillus amyloliquefaciens [Oh 2001]

IC50:
- 0.1 mM for myo-inositol hexakissulfate; Aspergillus niger [Vats 2006]
- 0.2 mM for phosphate; Aspergillus niger [Vats 2006]

KM:
- Line-Weaver Burk plot; Penicillium oxalicum [Lee 2015]
- Lineweaver-Burk plots; Rhodotorula mucilaginosa [Yu 2015]
- Michaelis-Menten kinetics; Prevotella ruminicola [Mootapally 2016]
- Michaelis-Menten kinetics and Lineweaver-Burk plots; Penicillium oxalicum [Kim 2015]
- Michealis-Menten kinetics; Enterobacter sp. ACSS [Chanderman 2016]
- substrate specificity and kinetics of recombinant isozymes, overview; Oryza sativa Japonica Group [Dionisio 2011]
- 0.00098 mM for myo-inositol hexakisphosphate; Papiliotrema laurentii [Pavlova 2008]
- 0.0072 mM for myo-inositol hexakisphosphate; Lilium longiflorum [Scott 1986]
- 0.0104 mM for myo-inositol hexakisphosphate (pH 5.5); Rhizopus microsporus var. oligosporus [Casey 2004]
- 0.016 mM for myo-inositol hexakisphosphate; Pseudomonas sp. [Vohra 2003]
- 0.016 mM for myo-inositol hexakisphosphate (in 0.1 M sodium acetate buffer, pH 4.5, at 37°C); Escherichia coli [Greiner 2007b]
- 0.017 mM for myo-inositol hexakisphosphate; Vicia faba [Eskin 1987]
- 0.017 mM for myo-inositol hexakisphosphate (in presence of Ca2+); Typha latifolia [Hara 1985]
- 0.018 mM for myo-inositol hexakisphosphate; Phaseolus vulgaris [Lolas 1977]
- 0.01945 mM for myo-inositol hexakisphosphate (pH 5.0, 37°C, recombinant wild-type enzyme, substrate is sodium phytate); Escherichia coli [Fakhravar 2018]
- 0.024 mM for myo-inositol hexakisphosphate (isoenzyme with isoelectric point of 4.8); Zea mays [Hubel 1996]
- 0.025 mM for myo-inositol hexakisphosphate (isoenzyme with isoelectric point of 4.9); Zea mays [Hubel 1996]
- 0.027 mM for myo-inositol hexakisphosphate (pH 5.0, 58°C, native enzyme); Aspergillus ficuum [Ullah 2002, Ullah 2003b]
- 0.03 mM for myo-inositol hexakisphosphate; Avena sativa, Mesocricetus auratus [Greiner 1999, Cooper 1983]
- 0.03 mM for myo-inositol hexakisphosphate (pH 5.0, 58°C); Aspergillus fumigatus [Ullah 2000]
- 0.0318 mM for myo-inositol hexakisphosphate (mutant D144N/V227A/G344D); Escherichia coli [Kim 2008]
- 0.033 mM for myo-inositol hexakisphosphate; Peniophora lycii [Ullah 2003a]
- 0.033 mM for myo-inositol hexakisphosphate (pH 5.0, no salt); Aspergillus niger [Ullah 2008a]
- 0.036 mM for myo-inositol hexakisphosphate (pH 4.0, no salt); Aspergillus niger [Ullah 2008a]
- 0.038 mM for myo-inositol hexakisphosphate; Schwanniomyces occidentalis [Vohra 2003]
- 0.0386 mM for myo-inositol hexakisphosphate (mutant enzyme E228K, in 0.2 M citrate buffer at pH 5.5 and 37°C); Aspergillus niger [Kim 2006]
- 0.04 mM for myo-inositol hexakisphosphate; Bacillus subtilis [Vohra 2003]
- 0.04 mM for myo-inositol hexakisphosphate (pH 5.0, 58°C); Aspergillus ficuum [Ullah 2000]
- 0.04 mM for myo-inositol hexakisphosphate (strain NRRL 3135); Aspergillus niger [Vohra 2003]
- 0.043 mM for myo-inositol hexakisphosphate (isoenzyme with isoelectric point of 5.0); Zea mays [Hubel 1996]
- 0.045 mM for fructose 6-phosphate; Avena sativa [Greiner 1999]
- 0.045 mM for pyridoxal phosphate; Avena sativa [Greiner 1999]
- 0.04875 mM for myo-inositol hexakisphosphate (mutant D144N/V227A); Escherichia coli [Kim 2008]
- 0.05 mM for myo-inositol hexakisphosphate (pH 5.0, 58°C, recombinant enzyme); Aspergillus ficuum [Ullah 2002]
- 0.05 mM for myo-inositol hexakisphosphate (pH 7.0); Bacillus sp. (in: Bacteria) [Choi 2001]
- 0.054 mM for myo-inositol-1,2,3,4,5,6-hexakisphosphate (recombinant isozyme b, pH 5.0, 36°C); Oryza sativa Japonica Group [Dionisio 2011]
- 0.057 mM for myo-inositol hexakisphosphate (pH 4.0, 0.5 M NaCl); Aspergillus niger [Ullah 2008a]
- 0.061 mM for myo-inositol hexakisphosphate; Glycine max [Hegeman 2001]
- 0.067 mM for glucose 6-phosphate; Avena sativa [Greiner 1999]
- 0.072 mM for myo-inositol hexakisphosphate (pH 2.5, no salt); Escherichia coli [Ullah 2008a]
- 0.075 mM for Glycerol 2-phosphate; Avena sativa [Greiner 1999]
- 0.08 mM for myo-inositol hexakisphosphate (pH 5.0, 35°C, phytase LP11); Lupinus albus [Greiner 2002]
- 0.08 mM for myo-inositol hexakisphosphate (phytic acid dipotassium salt); Aspergillus japonicus [Promdonkoy 2009]
- 0.088 mM for myo-inositol hexakisphosphate (pH 5.5, 0.5 M NaCl); Aspergillus niger [Ullah 2008a]
- 0.09 mM for fructose 1,6-diphosphate; Avena sativa [Greiner 1999]
- 0.09 mM for myo-inositol hexakisphosphate (mutant enzyme E272K, in 0.2 M glycine-HCl, at pH 3.2); Aspergillus niger [Weaver 2007]
- 0.093 mM for O-phospho-L-Ser; Avena sativa [Greiner 1999]
- 0.1 mM for myo-inositol hexakisphosphate; Aspergillus niger [Casey 2003]
- 0.105 mM for diphosphate; Avena sativa [Greiner 1999]
- 0.11 mM for myo-inositol hexakisphosphate; Klebsiella aerogenes [Vohra 2003]
- 0.115 mM for AMP; Avena sativa [Greiner 1999]
- 0.117 mM for myo-inositol hexakisphosphate; Zea mays [Laboure 1993]
- 0.12 mM for myo-inositol hexakisphosphate; Rattus norvegicus [Yang 1991]
- 0.121 mM for myo-inositol hexakisphosphate (pH 2.5, 0.5 M NaCl); Escherichia coli [Ullah 2008a]
- 0.123 mM for 4-nitrophenyl phosphate (pH 5.0, 35°C, phytase LP12); Lupinus albus [Greiner 2002]
- 0.1235 mM for myo-inositol hexakisphosphate (wild-type); Escherichia coli [Kim 2008]
- 0.124 mM for myo-inositol hexakisphosphate (pH 5.0, 58°C, recombinant enzyme); Aspergillus ficuum [Ullah 2003b]
- 0.13 mM for myo-inositol hexakisphosphate; Escherichia coli [Greiner 1993, Vohra 2003]
- 0.13 mM for myo-inositol hexakisphosphate (mutant enzyme E272K, in 0.2 M glycine-HCl, at pH 2.5); Aspergillus niger [Weaver 2007]
- 0.13 mM for myo-inositol hexakisphosphate (pH 5.0, 35°C, phytase LP2); Lupinus albus [Greiner 2002]
- 0.132 mM for p-nitrophenyl phosphate; Avena sativa [Greiner 1999]
- 0.133 mM for myo-inositol pentakisphosphate; Zea mays [Laboure 1993]
- 0.135 mM for myo-inositol hexakisphosphate; Klebsiella aerogenes [Vohra 2003]
- 0.138 mM for phytate (wild-type enzyme); Bacillus amyloliquefaciens [Oh 2001]
- 0.14 mM for myo-inositol hexakisphosphate (phytic acid sodium salt); Aspergillus japonicus [Promdonkoy 2009]
- 0.142 mM for ADP; Avena sativa [Greiner 1999]
- 0.145 mM for ATP; Avena sativa [Greiner 1999]
- 0.15 mM for 2-naphthyl phosphate; Avena sativa [Greiner 1999]
- 0.15 mM for myo-inositol hexakisphosphate; Rhizopus microsporus var. oligosporus [Vohra 2003]
- 0.15 mM for myo-inositol hexakisphosphate (phytic acid sodium salt); Aspergillus niger [Promdonkoy 2009]
- 0.152 mM for 4-nitrophenyl phosphate (pH 5.0, 35°C, phytase LP11); Lupinus albus [Greiner 2002]
- 0.153 mM for GTP; Avena sativa [Greiner 1999]
- 0.156 mM for myo-inositol hexakisphosphate (Vmax: 83 nmol/mg/s); Thermothelomyces heterothallicus [Singh 2008]
- 0.157 mM for 1-naphthyl phosphate; Avena sativa [Greiner 1999]
- 0.16 mM for myo-inositol hexakisphosphate (pH 5.0); Corylus avellana [Andriotis 2003]
- 0.16 mM for myo-inositol hexakisphosphate (phytic acid dipotassium salt); Aspergillus niger [Promdonkoy 2009]
- 0.17 mM for myo-inositol hexakisphosphate (Vmax: 1714 micromol/min/mg); Pectobacterium wasabiae [Shao 2008]
- 0.176 mM for 4-nitrophenyl phosphate (pH 5.0, 35°C, phytase LP2); Lupinus albus [Greiner 2002]
- 0.1773 mM for myo-inositol hexakisphosphate (wild type enzyme, in 0.2 M citrate buffer at pH 5.5 and 37°C); Aspergillus niger [Kim 2006]
- 0.18 mM for myo-inositol hexakisphosphate (pH 5.5, 37°C, recombinant nonglycosylated enzyme expressed from Escherichia coli); Shigella sp. CD2 [Pal Roy 2016]
- 0.181 mM for diphosphate; Zea mays [Laboure 1993]
- 0.186 mM for myo-inositol hexakisphosphate (in 0.1 M sodium acetate buffer, pH 6.0, at 37°C); Secale cereale [Greiner 2007b]
- 0.196 mM for myo-inositol hexakisphosphate; Yersinia pestis [Huang 2008]
- 0.2 mM for myo-inositol hexakisphosphate; Wickerhamomyces anomalus [Vohra 2003]
- 0.2 mM for myo-inositol hexakisphosphate (pH 6.0, no salt); Escherichia coli [Ullah 2008a]
- 0.206 mM for myo-inositol hexakisphosphate; Yersinia rohdei [Huang 2008]
- 0.21 mM for myo-inositol hexakisphosphate (pH 2.5, 60°C); Enterobacter sp. ACSS [Chanderman 2016]
- 0.217 mM for GTP (pH 5.0, 35°C, phytase LP2); Lupinus albus [Greiner 2002]
- 0.22 mM for myo-inositol hexakisphosphate (pH 5.5, 37°C, recombinant glycosylated enzyme expressed from Pichia pastoris); Shigella sp. CD2 [Pal Roy 2016]
- 0.227 mM for ATP; Zea mays [Laboure 1993]
- 0.2278 mM for myo-inositol hexakisphosphate (mutant enzyme E228K, in 0.2 M glycine-HCl buffer at pH 3.5 and 37°C); Aspergillus niger [Kim 2006]
- 0.229 mM for D-fructose 1,6-diphosphate (pH 5.0, 35°C, phytase LP11); Lupinus albus [Greiner 2002]
- 0.24 mM for myo-inositol hexakisphosphate (recombinant protein); Debaryomyces castellii [Ragon 2008]
- 0.246 mM for myo-inositol hexakisphosphate; Triticum aestivum [Dionisio 2007]
- 0.247 mM for myo-inositol hexakisphosphate (pH 5.0, 37°C); Rhodotorula mucilaginosa [Yu 2015]
- 0.25 mM for myo-inositol hexakisphosphate; Blastobotrys adeninivorans, Cyberlindnera rhodanensis [Vohra 2003]
- 0.25 mM for myo-inositol hexakisphosphate (isoenzyme II); Brassica napus [Kim 1987]
- 0.25 mM for myo-inositol trikisphosphate; Zea mays [Laboure 1993]
- 0.26 mM for myo-inositol hexakisphosphate; Cavia porcellus [Cooper 1983]
- 0.27 mM for myo-inositol hexakisphosphate (phytase 2); Brassica rapa subsp. oleifera [Mahajan 1997]
- 0.3 mM for myo-inositol hexakisphosphate; Secale cereale [Greiner 1998]
- 0.3 mM for myo-inositol hexakisphosphate (37°C, pH 3.5, enzyme expressed in Schizosaccharomyces pombe. The enzyme may be a 3-phytase, EC 3.1.3.8, or a 6-phytase, EC 3.1.3.26. The product of the hydrolysis of myo-inositol hexakisphosphate i.e. myo-inositol 1,2,3,4,5-pentakisphosphate or myo-inositol 1,3,4,5,6-pentakisphosphate has not been identified); Escherichia coli [Lee 2005]
- 0.3 mM for myo-inositol hexakisphosphate (pH 5.0, 35°C, phytase LP12); Lupinus albus [Greiner 2002]
- 0.302 mM for D-glucose 6-phosphate (pH 5.0, 35°C, phytase LP2); Lupinus albus [Greiner 2002]
- 0.315 mM for AMP (pH 5.0, 35°C, phytase LP12); Lupinus albus [Greiner 2002]
- 0.319 mM for AMP (pH 5.0, 35°C, phytase LP2); Lupinus albus [Greiner 2002]
- 0.32 mM for myo-inositol hexakisphosphate (sodium phytate, pH 5.0, 60°C); Loigolactobacillus coryniformis [Demir 2018]
- 0.3219 mM for myo-inositol hexakisphosphate (wild type enzyme, in 0.2 M glycine-HCl buffer at pH 3.5 and 37°C); Aspergillus niger [Kim 2006]
- 0.33 mM for myo-inositol hexakisphosphate; Scheffersomyces spartinae [Vohra 2003]
- 0.334 mM for myo-inositol hexakisphosphate; Hordeum vulgare [Dionisio 2007]
- 0.35 mM for myo-inositol-1,2,3,4,5,6-hexakisphosphate (recombinant wild-type enzyme, pH 4.5, 37°C); Escherichia coli [Fu 2011]
- 0.359 mM for D-fructose 1,6-diphosphate (pH 5.0, 35°C, phytase LP2); Lupinus albus [Greiner 2002]
- 0.36 mM for myo-inositol hexakisphosphate; Brassica sp. [Houde 1990]
- 0.36 mM for myo-inositol hexakisphosphate (isoenzyme I); Brassica napus [Kim 1987]
- 0.36 mM for myo-inositol-1,2,3,4,5,6-hexakisphosphate (recombinant enzyme mutant G73S, pH 4.5, 37°C); Escherichia coli [Fu 2011]
- 0.365 mM for AMP (pH 5.0, 35°C, phytase LP11); Lupinus albus [Greiner 2002]
- 0.37 mM for myo-inositol hexakisphosphate (phytase 1); Brassica rapa subsp. oleifera [Mahajan 1997]
- 0.38 mM for myo-inositol hexakisphosphate (pH 5.5, 40°C); Pseudomonas syringae [Cho 2003]
- 0.382 mM for myo-inositol hexakisphosphate (recombinant wild-type enzyme, pH 2.5, 40°C); uncultured bacterium [Tan 2016]
- 0.392 mM for myo-inositol hexakisphosphate; Bacillus sp. (in: Bacteria) [Rao 2008]
- 0.398 mM for ADP (pH 5.0, 35°C, phytase LP12); Lupinus albus [Greiner 2002]
- 0.398 mM for GTP (pH 5.0, 35°C, phytase LP11); Lupinus albus [Greiner 2002]
- 0.4 mM for myo-inositol hexakisphosphate; Vigna radiata var. radiata [Maiti 1974]
- 0.401 mM for D-glucose 6-phosphate (pH 5.0, 35°C, phytase LP11); Lupinus albus [Greiner 2002]
- 0.403 mM for ADP (pH 5.0, 35°C, phytase LP11); Lupinus albus [Greiner 2002]
- 0.405 mM for myo-inositol hexakisphosphate (recombinant mutant enzyme, pH 2.5, 40°C); uncultured bacterium [Tan 2016]
- 0.412 mM for ATP (pH 5.0, 35°C, phytase LP12); Lupinus albus [Greiner 2002]
- 0.42 mM for myo-inositol hexakisphosphate (pH 4.5, 50°C); Burkholderia sp. a13(2014) [Graminho 2015]
- 0.423 mM for GTP (pH 5.0, 35°C, phytase LP12); Lupinus albus [Greiner 2002]
- 0.44 mM for myo-inositol hexakisphosphate (strain 92); Aspergillus niger [Vohra 2003]
- 0.445 mM for diphosphate (pH 5.0, 35°C, phytase LP11); Lupinus albus [Greiner 2002]
- 0.451 mM for ADP (pH 5.0, 35°C, phytase LP2); Lupinus albus [Greiner 2002]
- 0.46 mM for myo-inositol hexakisphosphate (pH 4, 37°C); Citrobacter braakii [Kim 2003]
- 0.478 mM for D-fructose 6-phosphate (pH 5.0, 35°C, phytase LP11); Lupinus albus [Greiner 2002]
- 0.48-0.545 mM for myo-inositol hexakisphosphate (pH 5.5, 55°C, sodium phytate); Penicillium oxalicum [Kim 2015]
- 0.49-2 mM for 1-naphthyl phosphate (pH 5.0, 35°C, phytase LP2); Lupinus albus [Greiner 2002]
- 0.51 mM for myo-inositol hexakisphosphate (pH 2.0, 37°C, recombinant enzyme); uncultured bacterium [Tan 2015]
- 0.512 mM for 2-naphthyl phosphate (pH 5.0, 35°C, phytase LP2); Lupinus albus [Greiner 2002]
- 0.516 mM for 1-naphthyl phosphate (pH 5.0, 35°C, phytase LP11); Lupinus albus [Greiner 2002]
- 0.52 mM for myo-inositol hexakisphosphate; Bacillus subtilis [Farhat 2008]
- 0.53 mM for myo-inositol-1,2,3,4,5,6-hexakisphosphate (recombinant enzyme mutant G73D, pH 4.5, 37°C); Escherichia coli [Fu 2011]
- 0.531 mM for ATP (pH 5.0, 35°C, phytase LP11); Lupinus albus [Greiner 2002]
- 0.531 mM for D-fructose 6-phosphate (pH 5.0, 35°C, phytase LP2); Lupinus albus [Greiner 2002]
- 0.532 mM for myo-inositol hexakisphosphate (native protein); Debaryomyces castellii [Ragon 2008]
- 0.54 mM for myo-inositol hexakisphosphate (wild type enzyme, in 0.2 M glycine-HCl, at pH 3.2); Aspergillus niger [Weaver 2007]
- 0.545 mM for myo-inositol hexakisphosphate (pH 4.5, 55°C); Penicillium oxalicum [Lee 2015]
- 0.55 mM for 5'-ATP; Corylus avellana [Andriotis 2003]
- 0.55 mM for myo-inositol hexakisphosphate; Bacillus sp. (in: Bacteria) [Vohra 2003]
- 0.555 mM for p-nitrophenyl phosphate; Zea mays [Laboure 1993]
- 0.596 mM for ATP (pH 5.0, 35°C, phytase LP2); Lupinus albus [Greiner 2002]
- 0.606 mM for myo-inositol hexakisphosphate (pH 2.5, 55°C. The enzyme may be a 3-phytase, EC 3.1.3.8, or a 6-phytase, EC 3.1.3.26. The product of the hydrolysis of myo-inositol hexakisphosphate i.e. myo-inositol 1,2,3,4,5-pentakisphosphate or myo-inositol 1,3,4,5,6-pentakisphosphate has not been identified); Aspergillus niger [Vats 2005]
- 0.61 mM for myo-inositol-1,2,3,4,5,6-hexakisphosphate (recombinant enzyme mutant G73E, pH 4.5, 37°C); Escherichia coli [Fu 2011]
- 0.625 mM for myo-inositol hexakisphosphate (at 55°C, pH 2.5); Aspergillus niger [Vats 2006]
- 0.634 mM for 2-naphthyl phosphate (pH 5.0, 35°C, phytase LP12); Lupinus albus [Greiner 2002]
- 0.634 mM for D-glucose 6-phosphate (pH 5.0, 35°C, phytase LP12); Lupinus albus [Greiner 2002]
- 0.65 mM for myo-inositol hexakisphosphate; Vigna radiata var. radiata [Mandal 1972]
- 0.653 mM for 2-naphthyl phosphate (pH 5.0, 35°C, phytase LP11); Lupinus albus [Greiner 2002]
- 0.667 mM for 2-glycerophosphate (pH 5.0, 35°C, phytase LP11); Lupinus albus [Greiner 2002]
- 0.67 mM for myo-inositol-1,2,3,4,5,6-hexakisphosphate (recombinant enzyme mutant G73T, pH 4.5, 37°C); Escherichia coli [Fu 2011]
- 0.676 mM for D-fructose 6-phosphate (pH 5.0, 35°C, phytase LP12); Lupinus albus [Greiner 2002]
- 0.691 mM for diphosphate (pH 5.0, 35°C, phytase LP12); Lupinus albus [Greiner 2002]
- 0.7 mM for myo-inositol hexakisphosphate (37°C, pH 3.5, enzyme expressed in Pichia pastoris (pPICZalphaA). The enzyme may be a 3-phytase, EC 3.1.3.8, or a 6-phytase, EC 3.1.3.26. The product of the hydrolysis of myo-inositol hexakisphosphate i.e. myo-inositol 1,2,3,4,5-pentakisphosphate or myo-inositol 1,3,4,5,6-pentakisphosphate has not been identified); Escherichia coli [Lee 2005]
- 0.704 mM for 2-glycerophosphate (pH 5.0, 35°C, phytase LP2); Lupinus albus [Greiner 2002]
- 0.718 mM for 1-naphthyl phosphate (pH 5.0, 35°C, phytase LP12); Lupinus albus [Greiner 2002]
- 0.731 mM for D-fructose 1,6-diphosphate (pH 5.0, 35°C, phytase LP12); Lupinus albus [Greiner 2002]
- 0.74 mM for O-phospho-L-serine (pH 5.0, 35°C, phytase LP12); Lupinus albus [Greiner 2002]
- 0.747 mM for phytate (mutant enzyme E227A); Bacillus amyloliquefaciens [Oh 2001]
- 0.757 mM for myo-inositol hexakisphosphate (pH 5.0, 55°C); Prevotella ruminicola [Mootapally 2016]
- 0.77 mM for myo-inositol hexakisphosphate (mutant enzyme E272Q, in 0.2 M glycine-HCl, at pH 3.2); Aspergillus niger [Weaver 2007]
- 0.776 mM for pyridoxal phosphate (pH 5.0, 35°C, phytase LP11); Lupinus albus [Greiner 2002]
- 0.8 mM for myo-inositol hexakisphosphate (37°C, pH 3.5, enzyme expressed in Pichia pastoris (pGAPZalphaA). The enzyme may be a 3-phytase, EC 3.1.3.8, or a 6-phytase, EC 3.1.3.26. The product of the hydrolysis of myo-inositol hexakisphosphate i.e. myo-inositol 1,2,3,4,5-pentakisphosphate or myo-inositol 1,3,4,5,6-pentakisphosphate has not been identified); Escherichia coli [Lee 2005]
- 0.8-11 mM for O-phospho-L-serine (pH 5.0, 35°C, phytase LP2); Lupinus albus [Greiner 2002]
- 0.812 mM for diphosphate (pH 5.0, 35°C, phytase LP2); Lupinus albus [Greiner 2002]
- 0.83 mM for myo-inositol hexakisphosphate; Triticum aestivum [Bohn 2007]
- 0.876 mM for pyridoxal phosphate (pH 5.0, 35°C, phytase LP12); Lupinus albus [Greiner 2002]
- 0.881 mM for 2-glycerophosphate (pH 5.0, 35°C, phytase LP12); Lupinus albus [Greiner 2002]
- 0.891 mM for O-phospho-L-serine (pH 5.0, 35°C, phytase LP11); Lupinus albus [Greiner 2002]
- 0.914 mM for phytate (mutant enzyme D55A); Bacillus amyloliquefaciens [Oh 2001]
- 0.915 mM for pyridoxal phosphate (pH 5.0, 35°C, phytase LP2); Lupinus albus [Greiner 2002]
- 0.934 mM for phytate (mutant enzyme Y159H); Bacillus amyloliquefaciens [Oh 2001]
- 0.967 mM for phytate (mutant enzyme K76E); Bacillus amyloliquefaciens [Oh 2001]
- 1 mM for myo-inositol hexakisphosphate (recombinant enzyme, in 0.1 M sodium acetate buffer (pH 4.5) at 37°C); Citrobacter amalonaticus [Luo 2007]
- 1.1 mM for D-fructose 1,6-diphosphate; Corylus avellana [Andriotis 2003]
- 1.2 mM for D-ribose 5-phosphate; Corylus avellana [Andriotis 2003]
- 1.2 mM for myo-inositol hexakisphosphate (37°C, pH 3.5, enzyme expressed in Saccharomyces cerevisiae. The enzyme may be a 3-phytase, EC 3.1.3.8, or a 6-phytase, EC 3.1.3.26. The product of the hydrolysis of myo-inositol hexakisphosphate i.e. myo-inositol 1,2,3,4,5-pentakisphosphate or myo-inositol 1,3,4,5,6-pentakisphosphate has not been identified); Escherichia coli [Lee 2005]
- 1.38 mM for 4-nitrophenyl phosphate (pH 2.5); Aspergillus fumigatus [Rodriguez 2000]
- 1.5 mM for myo-inositol hexakisphosphate (37°C, pH 5.5, enzyme expressed in Schizosaccharomyces pombe. The enzyme may be a 3-phytase, EC 3.1.3.8, or a 6-phytase, EC 3.1.3.26. The product of the hydrolysis of myo-inositol hexakisphosphate i.e. myo-inositol 1,2,3,4,5-pentakisphosphate or myo-inositol 1,3,4,5,6-pentakisphosphate has not been identified); Escherichia coli [Lee 2005]
- 1.5 mM for myo-inositol hexakisphosphate (phytase II); Cucurbita maxima [Goel 1979b]
- 1.6 mM for 1-naphthyl phosphate; Corylus avellana [Andriotis 2003]
- 1.7 mM for ATP; Glycine max [Hegeman 2001]
- 1.8 mM for myo-inositol hexakisphosphate (37°C, pH 5.5, enzyme expressed in Pichia pastoris (pGAPZalphaA) or Pichia pastoris (pPICZalphaA). The enzyme may be a 3-phytase, EC 3.1.3.8, or a 6-phytase, EC 3.1.3.26. The product of the hydrolysis of myo-inositol hexakisphosphate i.e. myo-inositol 1,2,3,4,5-pentakisphosphate or myo-inositol 1,3,4,5,6-pentakisphosphate has not been identified); Escherichia coli [Lee 2005]
- 11.99 mM for phytate (mutant enzyme K76R); Bacillus amyloliquefaciens [Oh 2001]
- 2.1 mM for myo-inositol hexakisphosphate (37°C, pH 5.5, enzyme expressed in Saccharomyces cerevisiae. The enzyme may be a 3-phytase, EC 3.1.3.8, or a 6-phytase, EC 3.1.3.26. The product of the hydrolysis of myo-inositol hexakisphosphate i.e. myo-inositol 1,2,3,4,5-pentakisphosphate or myo-inositol 1,3,4,5,6-pentakisphosphate has not been identified); Escherichia coli [Lee 2005]
- 2.2 mM for 4-nitrophenyl phosphate (pH 5.6); Corylus avellana [Andriotis 2003]
- 2.2 mM for myo-inositol hexakisphosphate (phytase IC); Cucurbita maxima [Goel 1979b]
- 2.3 mM for D-glucose 6-phosphate; Corylus avellana [Andriotis 2003]
- 2.4 mM for myo-inositol hexakisphosphate; Glycine max [Sutardy; Buckle 1986]
- 2.4 mM for phosphate; Corylus avellana [Andriotis 2003]
- 2.505 mM for phytate (mutant enzyme R122E); Bacillus amyloliquefaciens [Oh 2001]
- 2.8 mM for myo-inositol hexakisphosphate (phytase IB); Cucurbita maxima [Goel 1979b]
- 2.84 mM for myo-inositol hexakisphosphate (pH 5.5); Aspergillus fumigatus [Rodriguez 2000]
- 3.046 mM for phytate (mutant enzyme R122K); Bacillus amyloliquefaciens [Oh 2001]
- 3.3 mM for Polyphosphate; Glycine max [Hegeman 2001]
- 3.542 mM for phytate (mutant enzyme D258A); Bacillus amyloliquefaciens [Oh 2001]
- 4.3 mM for 4-nitrophenyl phosphate; Glycine max [Hegeman 2001]
- 4.5 mM for myo-inositol hexakisphosphate (phytase ID); Cucurbita maxima [Goel 1979b]
- 4.72 mM for myo-inositol hexakisphosphate (wild type enzyme, in 0.2 M glycine-HCl, at pH 2.5); Aspergillus niger [Weaver 2007]
- 4.79 mM for myo-inositol hexakisphosphate (mutant enzyme E272Q, in 0.2 M glycine-HCl, at pH 2.5); Aspergillus niger [Weaver 2007]
- 6.7 mM for myo-inositol hexakisphosphate (phytase IA); Cucurbita maxima [Goel 1979b]
- 7.78 mM for p-nitrophenyl phosphate; Escherichia coli [Greiner 1993]
- 8.661 mM for phytate (mutant enzyme Y159A); Bacillus amyloliquefaciens [Oh 2001]

References:
[Maiti 1974] Maiti, I.B.; Majumder, A.L.; Biswas, B.B. Purification and mode of action of phytase from Phaseolus aureus (1974), Phytochemistry, 13, 1047-1051.
[Hubel 1996] Hubel, F.; Beck, E. Maize root phytase. Purification, characterization, and localization of enzyme activity and its putative substrate (1996), Plant Physiol., 112, 1429-1436.
[Greiner 1998] Greiner, R.; Konietzny, U.; Jany, K.D. Purification and properties of a phytase from rye (1998), J. Food Biochem., 22, 143-161.
[Greiner 1999] Greiner, R.; Alminger, M.L. Purification and characterization of a phytate-degrading enzyme from germinated oat (Avena sativa) (1999), J. Sci. Food Agric., 79, 1453-1460.
[Greiner 1993] Greiner, R.; Konietzny, U.; Jany, K.D. Purification and characterization of two phytases from Escherichia coli (1993), Arch. Biochem. Biophys., 303, 107-113.
[Houde 1990] Houde, R.L.; Alli, I.; Kermasha, S. Purification and characterization of Canola seed (Brassica sp.) phytase (1990), J. Food Biochem., 14, 331-351.
[Goel 1979b] Goel, M.; Sharma, C.B. Multiple forms of phytases in germinating cotyledons of Cucurbita maxima (1979), Phytochemistry, 18, 1939-1942.
[Sutardy; Buckle 1986] Sutardy; Buckle, K.A. The characteristics of soybean phytase (1986), J. Food Biochem., 10, 197-216.
[Eskin 1987] Eskin, N.A.M.; Johnson, S. Isolation and partial purification of phytase from Vicia faba minor (1987), Food Chem., 26, 149-155.
[Kim 1987] Kim, H.; Eskin, N.A.M. Canola phytase: Isolation and characterization (1987), J. Food Sci., 52, 1353-1354.
[Scott 1986] Scott, J.J.; Loewus, F.A. A calcium-activated phytase from pollen of Lilium longiflorum (1986), Plant Physiol., 82, 333-335.
[Hara 1985] Hara, A.; Ebina, S.; Kondo, A.; Funaguma, T. A new type of phytase from pollen of Typha latifolia L. (1985), Agric. Biol. Chem., 49, 3539-3544.
[Lolas 1977] Lolas, G.M.; Markakis, P. The phytase of navy beans (Phaseolus aureus) (1977), J. Food Sci., 42, 1094-1097.
[Mandal 1972] Mandal, N.C.; Burman, S.; Biswas, B.B. Isolation, purification and characterization of phytase from germinating mung beans (1972), Phytochemistry, 11, 495-502.
[Mahajan 1997] Mahajan, A.; Dua, S. Nonchemical approach for reducing antinutritional factors in rapeseed (Brassica campestris var. Toria) and characterization of enzyme phytase (1997), J. Agric. Food Chem., 45, 2504-2508.
[Laboure 1993] Laboure, A.M.; Gagnon, J.; Lescure, A.M. Purification and characterization of a phytase (myo-inositol-hexakisphosphate phosphohydrolase) accumulated in maize (Zea mays) seedlings during germination (1993), Biochem. J., 295, 413-419.
[Yang 1991] Yang, W.J.; Matsuda, Y.; Sano, S.I.; Masutani, H.; Nakagawa, H. Purification and characterization of phytase from rat intestinal mucosa (1991), Biochim. Biophys. Acta, 1075, 75-82.
[Bitar 1972] Bitar, K.; Reinhold, J.G. Phytase and alkaline phosphatase activities in intestinal mucosae of rat, chicken, calf, and man (1972), Biochim. Biophys. Acta, 268, 442-452.
[Cooper 1983] Cooper, J.R.; Gowing, H.S. Mammalian small intestinal phytase (EC 3.1.3.8) (1983), Br. J. Nutr., 50, 673-678.
[Rodriguez 2000] Rodriguez, E.; Mullaney, E.J.; Lei, X.G. Expression of the Aspergillus fumigatus phytase gene in Pichia pastoris and characterization of the recombinant enzyme (2000), Biochem. Biophys. Res. Commun., 268, 373-378.
[Ullah 2000] Ullah, A.H.; Sethumadhavan, K.; Lei, X.G.; Mullaney, E.J. Biochemical characterization of cloned Aspergillus fumigatus phytase (phyA) (2000), Biochem. Biophys. Res. Commun., 275, 279-285.
[Ullah 2002] Ullah, A.H.; Sethumadhavan, K.; Mullaney, E.J.; Ziegelhoffer, T.; Austin-Phillips, S. Cloned and expressed fungal phyA gene in alfalfa produces a stable phytase (2002), Biochem. Biophys. Res. Commun., 290, 1343-1348.
[Ullah 2003a] Ullah, A.H.J.; Sethumadhavan, K. PhyA gene product of Aspergillus ficuum and Peniophora lycii produces dissimilar phytases (2003), Biochem. Biophys. Res. Commun., 303, 463-468.
[Ullah 2003b] Ullah, A.H.; Sethumadhavan, K.; Mullaney, E.J.; Ziegelhoffer, T.; Austin-Phillips, S. Fungal phyA gene expressed in potato leaves produces active and stable phytase (2003), Biochem. Biophys. Res. Commun., 306, 603-609.
[Oh 2001] Oh, B.C.; Chang, B.S.; Park, K.H.; Ha, N.C.; Kim, H.K.; Oh, B.H.; Oh, T.K. Calcium-dependent catalytic activity of a novel phytase from Bacillus amyloliquefaciens DS11 (2001), Biochemistry, 40, 9669-9676.
[Casey 2003] Casey, A.; Walsh, G. Purification and characterization of extracellular phytase from Aspergillus niger ATCC 9142 (2003), Bioresour. Technol., 86, 183-188.
[Kim 2003] Kim, H.W.; Kim, Y.O.; Lee, J.H.; Kim, K.K.; Kim, Y.J. Isolation and characterization of a phytase with improved properties from Citrobacter braakii (2003), Biotechnol. Lett., 25, 1231-1234.
[Vohra 2003] Vohra, A.; Satyanarayana, T. Phytases: microbial sources, production, purification, and potential biotechnological applications (2003), Crit. Rev. Biotechnol., 23, 29-60.
[Cho 2003] Cho, J.S.; Lee, C.W.; Kang, S.H.; Lee, J.C.; Bok, J.D.; Moon, Y.S.; Lee, H.G.; Kim, S.C.; Choi, Y.J. Purification and characterization of a phytase from Pseudomonas syringae MOK1 (2003), Curr. Microbiol., 47, 290-294.
[Tseng 2000] Tseng, Y.H.; Fang, T.J.; Tseng, S.M. Isolation and characterization of a novel phytase from Penicillium simplicissimum (2000), FEMS Microbiol. Rev., 45, 121-127.
[Greiner 2002] Greiner, R. Purification and characterization of three phytases from germinated lupine seeds (Lupinus albus var. amiga) (2002), J. Agric. Food Chem., 50, 6858-6864.
[Casey 2004] Casey, A.; Walsh, G. Identification and characterization of a phytase of potential commercial interest (2004), J. Biotechnol., 110, 313-322.
[Choi 2001] Choi, Y.M.; Suh, H.J.; Kim, J.M. Purification and properties of extracellular phytase from Bacillus sp. KHU-10 (2001), J. Protein Chem., 20, 287-292.
[Andriotis 2003] Andriotis, V.M.; Ross, J.D. Isolation and characterisation of phytase from dormant Corylus avellana seeds (2003), Phytochemistry, 64, 689-699.
[Hegeman 2001] Hegeman, C.E.; Grabau, E.A. A novel phytase with sequence similarity to purple acid phosphatases is expressed in cotyledons of germinating soybean seedlings (2001), Plant Physiol., 126, 1598-1608.
[Lee 2005] Lee, S.; Kim, T.; Stahl, C.H.; Lei, X.G. Expression of Escherichia coli AppA2 phytase in four yeast systems (2005), Biotechnol. Lett., 27, 327-334.
[Vats 2005] Vats, P.; Banerjee, U.C. Biochemical characterisation of extracellular phytase (myo-inositol hexakisphosphate phosphohydrolase) from a hyper-producing strain of Aspergillus niger van Teighem (2005), J. Ind. Microbiol. Biotechnol., 32, 141-147.
[Kim 2006] Kim, T.; Mullaney, E.J.; Porres, J.M.; Roneker, K.R.; Crowe, S.; Rice, S.; Ko, T.; Ullah, A.H.; Daly, C.B.; Welch, R.; Lei, X.G. Shifting the pH profile of Aspergillus niger PhyA phytase to match the stomach pH enhances its effectiveness as an animal feed additive (2006), Appl. Environ. Microbiol., 72, 4397-4403.
[Weaver 2007] Weaver, J.D.; Mullaney, E.J.; Lei, X.G. Altering the substrate specificity site of Aspergillus niger PhyB shifts the pH optimum to pH 3.2 (2007), Appl. Microbiol. Biotechnol., 76, 117-122.
[Huang 2006] Huang, H.; Luo, H.; Yang, P.; Meng, K.; Wang, Y.; Yuan, T.; Bai, Y.; Yao, B. A novel phytase with preferable characteristics from Yersinia intermedia (2006), Biochem. Biophys. Res. Commun., 350, 884-889.
[Luo 2007] Luo, H.; Huang, H.; Yang, P.; Wang, Y.; Yuan, T.; Wu, N.; Yao, B.; Fan, Y. A novel phytase appA from Citrobacter amalonaticus CGMCC 1696: gene cloning and overexpression in Pichia pastoris (2007), Curr. Microbiol., 55, 185-192.
[Vats 2006] Vats, P.; Banerjee, U.C. Catalytic characterization of phytase (myo-inositolhexakisphosphate phosphohydrolase) from Aspergillus niger van Teighem: Glycosylation pattern, kinetics and molecular properties (2006), Enzyme Microb. Technol., 39, 596-600.
[Bohn 2007] Bohn, L.; Josefsen, L.; Meyer, A.S.; Rasmussen, S.K. Quantitative analysis of phytate globoids isolated from wheat bran and characterization of their sequential dephosphorylation by wheat phytase (2007), J. Agric. Food Chem., 55, 7547-7552.
[Dionisio 2007] Dionisio, G.; Holm, P.B.; Brinch-Pedersen, H. Wheat (Triticum aestivum L.) and barley (Hordeum vulgare L.) multiple inositol polyphosphate phosphatases (MINPPs) are phytases expressed during grain filling and germination (2007), Plant Biotechnol. J., 5, 325-338.
[Ragon 2008] Ragon, M.; Neugnot-Roux, V.; Chemardin, P.; Moulin, G.; Boze, H. Molecular gene cloning and overexpression of the phytase from Debaryomyces castellii CBS 2923 (2008), Protein Expr. Purif., 58, 275-283.
[Greiner 2007b] Greiner, R.; Farouk, A.E.; Carlsson, N.G.; Konietzny, U. myo-inositol phosphate isomers generated by the action of a phytase from a Malaysian waste-water bacterium (2007), Protein J., 26, 577-584.
[Kim 2008] Kim, M.S.; Weaver, J.D.; Lei, X.G. Assembly of mutations for improving thermostability of Escherichia coli AppA2 phytase (2008), Appl. Microbiol. Biotechnol., 79, 751-758.
[Huang 2008] Huang, H.; Luo, H.; Wang, Y.; Fu, D.; Shao, N.; Wang, G.; Yang, P.; Yao, B. A novel phytase from Yersinia rohdei with high phytate hydrolysis activity under low pH and strong pepsin conditions (2008), Appl. Microbiol. Biotechnol., 80, 417-426.
[Promdonkoy 2009] Promdonkoy, P.; Tang, K.; Sornlake, W.; Harnpicharnchai, P.; Kobayashi, R.S.; Ruanglek, V.; Upathanpreecha, T.; Vesaratchavest, M.; Eurwilaichitr, L.; Tanapongpipat, S. Expression and characterization of Aspergillus thermostable phytases in Pichia pastoris (2009), FEMS Microbiol. Lett., 290, 18-24.
[Pavlova 2008] Pavlova, K.; Gargova, S.; Hristozova, T.; Tankova, Z. Phytase from antarctic yeast strain Cryptococcus laurentii AL27 (2008), Folia Microbiol. (Praha), 53, 29-34.
[Ullah 2008a] Ullah, A.H.; Sethumadhavan, K.; Mullaney, E.J. Salt effect on the pH profile and kinetic parameters of microbial phytases (2008), J. Agric. Food Chem., 56, 3398-3402.
[Rao 2008] Rao, D.E.; Rao, K.V.; Reddy, V.D. Cloning and expression of Bacillus phytase gene (phy) in Escherichia coli and recovery of active enzyme from the inclusion bodies (2008), J. Appl. Microbiol., 105, 1128-1137.
[Singh 2008] Singh, B.; Satyanarayana, T. Phytase production by Sporotrichum thermophile in a cost-effective cane molasses medium in submerged fermentation and its application in bread (2008), J. Appl. Microbiol., 105, 1858-1865.
[Shao 2008] Shao, N.; Huang, H.; Meng, K.; Luo, H.; Wang, Y.; Yang, P.; Yao, B. Cloning, expression, and characterization of a new phytase from the phytopathogenic bacterium Pectobacterium wasabiae DSMZ 18074 (2008), J. Microbiol. Biotechnol., 18, 1221-1226.
[Farhat 2008] Farhat, A.; Chouayekh, H.; Ben Farhat, M.; Bouchaala, K.; Bejar, S. Gene cloning and characterization of a thermostable phytase from Bacillus subtilis US417 and assessment of its potential as a feed additive in comparison with a commercial enzyme (2008), Mol. Biotechnol., 40, 127-135.
[Fu 2011] Fu, D.; Li, Z.; Huang, H.; Yuan, T.; Shi, P.; Luo, H.; Meng, K.; Yang, P.; Yao, B. Catalytic efficiency of HAP phytases is determined by a key residue in close proximity to the active site (2011), Appl. Microbiol. Biotechnol., 90, 1295-1302.
[Dionisio 2011] Dionisio, G.; Madsen, C.; Holm, P.; Welinder, K.; Jorgensen, M.; Stoger, E.; Arcalis, E.; Brinch-Pedersen, H. Cloning and characterization of purple acid phosphatase phytases from wheat, barley, maize, and rice (2011), Plant Physiol., 156, 1087-1100.
[Chanderman 2016] Chanderman, A.; Puri, A.; Permaul, K.; Singh, S. Production, characteristics and applications of phytase from a rhizosphere isolated Enterobacter sp. ACSS (2016), Bioprocess Biosyst. Eng., 39, 1577-1587 .
[Yu 2015] Yu, P.; Wang, X.T.; Liu, J.W. Purification and characterization of a novel cold-adapted phytase from Rhodotorula mucilaginosa strain JMUY14 isolated from Antarctic (2015), J. Basic Microbiol., 55, 1029-1039 .
[Kim 2015] Kim, B.H.; Lee, J.Y.; Lee, P.C. Purification, sequencing and evaluation of a divergent phytase from Penicillium oxalicum KCTC6440 (2015), J. Gen. Appl. Microbiol., 61, 117-123 .
[Graminho 2015] Graminho, E.R.; Takaya, N.; Nakamura, A.; Hoshino, T. Purification, biochemical characterization, and genetic cloning of the phytase produced by Burkholderia sp. strain a13 (2015), J. Gen. Appl. Microbiol., 61, 15-23 .
[Tan 2015] Tan, H.; Wu, X.; Xie, L.; Huang, Z.; Gan, B.; Peng, W. Cloning, overexpression, and characterization of a metagenome-derived phytase with optimal activity at low pH (2015), J. Microbiol. Biotechnol., 25, 930-935 .
[Tan 2016] Tan, H.; Miao, R.; Liu, T.; Cao, X.; Wu, X.; Xie, L.; Huang, Z.; Peng, W.; Gan, B. Enhancing the thermal resistance of a novel acidobacteria-derived phytase by engineering of disulfide bridges (2016), J. Microbiol. Biotechnol., 26, 1717-1722 .
[Mootapally 2016] Mootapally, C.; Nathani, N.; Patel, A.; Jakhesara, S.; Joshi, C. Mining of ruminant microbial phytase (RPHY1) from metagenomic data of Mehsani buffalo breed identification, gene cloning, and characterization (2016), J. Mol. Microbiol. Biotechnol., 26, 252-260 .
[Fakhravar 2018] Fakhravar, A.; Hesampour, A. Rational design-based engineering of a thermostable phytase by site-directed mutagenesis (2018), Mol. Biol. Rep., 45, 2053-2061 .
[Demir 2018] Demir, Y.; Dikbas, N.; Beydemir, S. Purification and biochemical characterization of phytase enzyme from Lactobacillus coryniformis (MH121153) (2018), Mol. Biotechnol., 60, 783-790 .
[Pal Roy 2016] Pal Roy, M.; Mazumdar, D.; Dutta, S.; Saha, S.P.; Ghosh, S. Cloning and expression of phytase appA gene from Shigella sp. CD2 in Pichia pastoris and comparison of properties with recombinant enzyme expressed in E. coli (2016), PLoS ONE, 11, e0145745 .
[Lee 2015] Lee, S.; Cho, J.; Bok, J.; Kang, S.; Choi, Y.; Lee, P. Characterization, gene cloning, and sequencing of a fungal phytase, PhyA, from Penicillium oxalicum PJ3 (2015), Prep. Biochem. Biotechnol., 45, 336-347 .